Membrane damage signaling
“Repair Me if You Can”: Membrane Damage, Response, and Control from the Viral Perspective. Coralie F. Daussy, et al. Cells. 2020 Sep;9(9):2042. PMC7564661, F4

Membrane damage signaling. Endolysosomal rupture triggers the leakage of harmful components (e.g., ROS, H+, cathepsins or Ca2+), resulting in mitochondrial damage and increased ROS production. Increasing levels of ROS activate nuclear factor-kappa B (NF-κB) and mitogen-activated protein kinase (MAPK) signaling and triggers the release of the thioredoxin-interacting protein (TXNIP) from thioredoxin. Soluble TXNIP mediates Nod-like receptor family, pyrin domain-containing 3 (NLRP3)-inflammasomes activation and association with their adapters (ASC), thereby triggering pro-caspase conversion [,]. Activated inflammasomes process pro-inflammatory cytokines (IL-1β and IL-18) and may trigger cell death through pyroptosis. Processed IL-1β in turn can be recruited by Gal8 and TRIM16, that coordinate the autophagic machinery to secrete IL-1β via an unconventional secretory pathway [,]. Abbreviations: Gal3, galectin3; Gal8, galectin8; ROS, reactive oxygen species.

Possible Homo sapiens genes, matched automatically to the figure's text: NLRP3, TXNIP, TRIM16, IL1B
Possible Mus musculus genes, matched automatically to the figure's text: Nlrp3, Txnip, Trim16
